Automatic matches of the figure's words to Homo sapiens gene names (unchecked): C3, C5, CAPG

Caption: The alternative pathway of complement and pathophysiologic interactions with complement regulatory proteins.
Paper: Atypical Hemolytic Uremic Syndrome: A Brief Review. Kuixing Zhang, et al. Hematol Rep. 2017 Jun 1;9(2):7053. PMC5472348, F1
Pathway figure: The alternative pathway of complement and pathophysiologic interactions with complement regulatory proteins
